HIV cell-to-cell transmission: effects on pathogenesis and antiretroviral therapy
HIV cell-to-cell transmission: effects on pathogenesis and antiretroviral therapy. Luis M. Agosto, et al. Trends Microbiol. ;23(5):289-295. PMC4417442, Figure 2

In contrast to cell-free virus infection, the virological synapse can promote the entry of multiple HIV virions into target cells [, , , ]. Virus fusion events can be sensed as danger signals (depicted here as red stars) due to the release of reactive oxygen species (ROS) and the activation of phospholipase C gamma 1-phosphoinositide 3-kinase pathway (PLC-γ–PI(3)K pathway), which stimulates the release of Ca2+ culminating in stimulator of interferon genes (STING)-dependent Type I interferon (IFN) production []. *While the contribution of endocytosis to productive HIV entry remains highly controversial [–], it has been best documented in studies of HIV transmitted via cell-cell contacts [, , –]. Endocytosis of virions, their transfer to lysosome related organelles and subsequent lysis, releases viral RNA contents that can be sensed by TLR7 and TLR8 []. TLR7- and TLR8-sensing results in the synthesis of IFN and the inflammatory cytokine IL-1β respectively [, , ]. Fusion at the plasma membrane or from mature endosomes releases viral capsids into the host cytosol [, ]. The released capsids can also be delivered to the lysosome-related organelle by autophagy to be sensed by TLR7/8 []. In addition, TRIM5α in the host cytosol senses viral capsid as ‘foreign’, inducing IFN and accelerating capsid disassembly [, ]. In contrast, cyclophilinA (CypA) and cleavage and polyadenylation specific factor 6 (CPSF6) may act as ‘cloaking’ factors to prevent premature exposure and sensing of viral RNA and reverse transcription (RT) products []. Premature disassembly of viral capsids can release the RNA contents of the virus and can be potentially sensed by the cytoplasmic RNA sensor retinoic acid inducible gene-1 (RIG-I) to elicit IFN production []. The next step of reverse transcription of viral RNA is repressed by APOBEC3G (apolipoprotein B mRNA editing enzyme, catalytic polypeptide-like 3G) packed within the incoming virions or SAM domain and HD domain-containing protein 1 (SAMHD1) present in the host cytosol [, ]. SAMHD1 is thought to deplete the nucleotide pool and elevates the generation of incomplete RT products. SAMHD1 was also recently reported to have direct RNase activity against incoming HIV RNA []. The DNA sensor, IFI16 can sense abortive RT products to induce IFN as well as activate caspase-1 and IL-1β, triggering pyroptosis and cell death [, , ]. In contrast, the exonuclease TREX1 can degrade excess RT products and prevent sensing of viral DNA []. Viral DNA can also be sensed by cyclic GMP-AMP synthase (cGAS) to generate cyclic guanosine monophosphate–adenosine monophosphate (cGAMP) that activates the STING-dependent IFN pathway []. Pre-integration complexes (PICs) generated at the end of RT reaction are transported into the nucleus through nuclear pore complex, a step that is inhibited by IFN-inducible factor MX2 [, ]. PICs mediate integration of HIV DNA into the host chromosome. Multiple double stranded DNA breaks and strand transfer reactions into the host chromosomal DNA can elicit a DNA damage response pathway that leads to phosphorylation of gamma histone 2AX (H2AX) and activation of p53 and DNA-dependent protein kinase (DNA-PK) to trigger apoptosis and cell death [].

Candidate Homo sapiens genes, from OCR of the figure and alias matching: TRIM50, CPSF6, APOBEC3G, TLR8, TLR7, SAMHD1, TREX1, NLRP3, IFI16, CGAS, H2AX, MX2
